Pathway figure: Signaling involved in MUC4 expression upon Nicotine, IFNG and Retinoic acid stimulation
Paper: Nicotine, IFN-γ and retinoic acid mediated induction of MUC4 in pancreatic cancer requires E2F1 and STAT-1 transcription factors and utilize different signaling cascades. Sateesh Kunigal, et al. Mol Cancer. 2012;11:24-24. PMC3464875, Figure 7
Candidate Homo sapiens genes, from OCR of the figure and alias matching: STAT3, STAT1, E2F1

Caption: Schematic representation of signaling involved in MUC4 expression upon Nicotine, IFN-γ and Retinoic acid stimulation. Nicotine-mediated recruitment of E2F1 and STAT1 requires signaling through all the three pathways tested. In contrast, IFN-γ stimulation did not require PI3 kinase/Akt pathway to recruit E2F1 or STAT1, but ERK and Src seemed to contribute. In the case of RA stimulation, Akt and ERK pathways appeared to be important in upregulation of MUC4 expression.
